DTTP biosynthesis in Onion yellows phytoplasma (strain OY-M)

Class: Pyrimidine metabolism

Member: Thymidylate synthase, gene thyA (PAM_293), UniProt Q6YQT0, EC 2.1.1.45
  dUMP + (6R)-5,10-methylene-5,6,7,8-tetrahydrofolate = 7,8-dihydrofolate + dTMP [RHEA:12104]
  Location: Cytoplasm
  Evidence for the pathway: by sequence model
